Organism: Homo sapiens
Source: DisGeNet, disease

Members (5):
- BAP1, CDKN2A, CYLD, PBRM1, TP53

Category: Thymoma